Pathway: N-acetylneuraminate degradation
Organism: Streptococcus pyogenes serotype M5 (strain Manfredo)

Class: Amino-sugar metabolism

Sub-pathway: D-fructose 6-phosphate from N-acetylneuraminate
Step 3 of 5: N-acetylmannosamine-6-phosphate 2-epimerase, gene nanE (SpyM50191), UniProt A2RCG2, EC 5.1.3.9
  an N-acyl-D-mannosamine 6-phosphate => an N-acyl-D-glucosamine 6-phosphate [RHEA:23932]
  aldehydo-N-acetyl-D-mannosamine 6-phosphate => N-acetyl-D-glucosamine 6-phosphate [RHEA:25257]
  Evidence for the pathway: by sequence model
Step 5 of 5: Glucosamine-6-phosphate deaminase, gene nagB (SpyM50718), UniProt A2RDX6, EC 3.5.99.6
  alpha-D-glucosamine 6-phosphate + H2O = beta-D-fructose 6-phosphate + NH4(+) [RHEA:12172]
  Function: Catalyzes the reversible isomerization-deamination of glucosamine 6-phosphate (GlcN6P) to form fructose 6-phosphate (Fru6P) and ammonium ion.
  Evidence for the pathway: by sequence model
